ITGA4-ITGB1 complex

Organism: Homo sapiens

Subunits:
Integrin alpha-4 (ITGA4, UniProt P13612). Integrins alpha-4/beta-1 (VLA-4) and alpha-4/beta-7 are receptors for fibronectin. They recognize one or more domains within the alternatively spliced CS-1 and CS-5 regions of fibronectin. They are also receptors for VCAM1. Integrin alpha-4/beta-1 recognizes the sequence Q-I-D-S in VCAM1. Integrin alpha-4/beta-7 is also a receptor for MADCAM1. It recognizes the sequence L-D-T in MADCAM1. On activated endothelial cells integrin VLA-4 triggers homotypic aggregation for most VLA-4-positive leukocyte cell lines. It may also participate in cytolytic T-cell interactions with target cells.
Integrin beta-1 (ITGB1, UniProt P05556)